Pathway figure: Dopaminergic signaling pathway
Paper: Modeling the activity of the dopamine signaling pathway by combination of analog electrical circuit and mathematical approaches. A.V. Shumilov, et al. Heliyon. 2021 Jan;7(1):e05879. PMC7855338, Figure 1
Automatic matches of the figure's words to Homo sapiens gene names (unchecked): PRKACG, PRKAR1A, PRKAR2A, PRKAR2B, PRKACA, PRKACB, PRKAR1B, PPL, CDK5, PPP1R1B

Caption: Dopaminergic signaling pathway. DARPP-32 phosphorylation can be controlled by synaptic release of dopamine, and phosphoprotein is involved in the regulation and management of dopamine-induced trans-synaptic effects, which is achieved by the association of D1 receptors with the activation of adenylyl cyclase [], triggering cAMP synthesis [, ]. Under normal conditions, DARPP-32 is phosphorylated by the residues Thr34 by PKA (protein kinase A []), Thr75 by CDK-5 (Cyclin-dependent kinase 5) [,], Ser97 and Ser130 []. Dopamine activation of the D1 receptor and, accordingly, of this signaling pathway increases the level of P-DARPP-32-Thr34, which is a PP-1 (protein phosphatase 1 []) inhibitor and stimulating the PKA-sensitive regulatory subunit protein phosphatase 2A, which, in its turn, dephosphorylates Thr75 residues. Dephosphorization of the Thr75 residue directly leads to inhibition of PKA. Thus, in the dopaminergic signaling pathway there is a cycle with positive feedback. One of the effects of dopamine exposure and, accordingly, activation of the signaling pathway through D1 receptors is a change in the properties of ion channels, for example, their conductivity [].
